MNXR145111: R07060

Reaction: GDP-L-fucose + H(+) + NADP(+) = GDP-4-dehydro-beta-L-fucose + NADPH
Mass and charge balanced.
Compounds:
- GDP-L-fucose (MNXM1106004; seedM:cpd00272), C16H23N5O15P2, charge -2, SMILES C[C@@H]1O[C@@H](OP(=O)([O-])OP(=O)([O-])OC[C@H]2O[C@@H](N3C=NC4=C3N=C(N)NC4=O)[C@H](O)[C@@H]2O)[C@@H](O)[C@H](O)[C@@H]1O
- H(+) (MNXM1; mnx:PROTON), H, charge 1, SMILES [H+]
- NADP(+) (MNXM5; chebi:58349), C21H25N7O17P3, charge -3, SMILES NC(=O)C1=CC=C[N+]([C@@H]2O[C@H](COP(=O)([O-])OP(=O)([O-])OC[C@H]3O[C@@H](N4C=NC5=C4N=CN=C5N)[C@H](OP(=O)([O-])[O-])[C@@H]3O)[C@@H](O)[C@H]2O)=C1
- GDP-4-dehydro-beta-L-fucose (MNXM731066; chebi:86476), C16H23N5O15P2, charge 0, SMILES C[C@@H]1O[C@H](OP(=O)(O)OP(=O)(O)OC[C@H]2O[C@@H](N3C=NC4=C3N=C(N)NC4=O)[C@H](O)[C@@H]2O)[C@@H](O)[C@H](O)C1=O
- NADPH (MNXM738702; chebi:57783), C21H26N7O17P3, charge -4, SMILES NC(=O)C1=CN([C@@H]2O[C@H](COP(=O)([O-])OP(=O)([O-])OC[C@H]3O[C@@H](N4C=NC5=C4N=CN=C5N)[C@H](OP(=O)([O-])[O-])[C@@H]3O)[C@@H](O)[C@H]2O)C=CC1
EC numbers: 1.1.1.271 (GDP-L-fucose synthase)

The same reaction in each source database:
- ModelSEED rxn04866 (R07060): NADPH + H+ + GDP-4-keto-6-L-deoxygalactose = NADP + GDP-L-fucose
- ModelSEED rxn08666 (GDP-4-oxo-L-fucose reductase; GOFUCR): NADPH + H+ + GDP-4-oxo-L-fucose = NADP + GDP-L-fucose
